Causal activity model. Organism: Danio rerio.

1. protein domain specific binding, enabled by cpap [direct assay: PMID 24076405]

Gene products: cpap

Model: enabled by cenpj Drer